Reaction: S-Adenosyl-L-methionine + Guaiacol <-> S-Adenosyl-L-homocysteine + Veratrole (SABIO-RK)
MetaNetX Reaction: MNXR131459

Papaver somniferum: Methyltransferases (EC 2.1.1), 7OMT (Q6WUC2). Source: (R,S)-Reticuline 7-O-methyltransferase and (R,S)-norcoclaurine 6-O-methyltransferase of Papaver somniferum - cDNA cloning and characterization of methyl transfer enzymes of alkaloid biosynthesis in opium poppy (PMID 14675446).
  - S-Adenosyl-L-methionine + Guaiacol => Veratrole + S-Adenosyl-L-homocysteine; recombinant; pH 8, 35 °C; Vmax 6e-12 mol/s, kcat/Km(Guaiacol) 5900 M^-1 s^-1, Km(Guaiacol) 1.7e-05 M, Km(S-Adenosyl-L-methionine) 0.00031 M, concentration(S-Adenosyl-L-methionine) 0 to 0.0004 M, kcat 0.1 s^-1, concentration(Guaiacol) 0 to 0.0004 M